Reaction: S-adenosyl-L-homocysteine (MNXM1102167) + H(+) (MNXM1) + (S)-6-O-methylnorprotosinomenine (MNXM814664) = S-adenosyl-L-methionine (MNXM1363767) + (S)-norreticuline (MNXM1371622)
Mass and charge balanced.
Compounds:
- S-adenosyl-L-homocysteine (MNXM1102167; chebi:57856), C14H20N6O5S, charge 0, SMILES NC1=NC=NC2=C1N=CN2[C@@H]1O[C@H](CSCC[C@H]([NH3+])C(=O)[O-])[C@@H](O)[C@H]1O
- H(+) (MNXM1; mnx:PROTON), H, charge 1, SMILES [H+]
- (S)-6-O-methylnorprotosinomenine (MNXM814664; chebi:231632), C19H24NO4, charge 1, SMILES COC1=CC2=C(C=C1OC)[C@H](CC1=CC(O)=C(OC)C=C1)[NH2+]CC2
- S-adenosyl-L-methionine (MNXM1363767; chebi:59789), C15H23N6O5S, charge 1, SMILES C[S+](CC[C@H]([NH3+])C(=O)[O-])C[C@H]1O[C@@H](N2C=NC3=C2N=CN=C3N)[C@H](O)[C@@H]1O
- (S)-norreticuline (MNXM1371622; chebi:143273), C18H22NO4, charge 1, SMILES COC1=CC2=C(C=C1O)[C@H](CC1=CC(O)=C(OC)C=C1)[NH2+]CC2

The same reaction in each source database:
- KEGG: (S)-Norreticuline + S-Adenosyl-L-methionine <=> (S)-Norlaudanine + S-Adenosyl-L-homocysteine

Names: S-adenosyl-L-methionine:(S)-norreticuline 7-O-methyltransferase
EC numbers: 2.1.1.-
Source identifiers: KEGG R11731
MetaNetX MNXR163455
